fibroleukin
KEGG ortholog K25537
Symbol: FGL2

Genes in model organisms:
  Homo sapiens (human): FGL2
